Benzo(a)pyrene
Oncorhynchus mykiss, Comparative Toxicogenomics Database, MeSH D001564

Benzo(a)pyrene results in increased activity of protein:
- ABCG2A (PMID 27475308)
- CYP1A (PMID 15464631)
- NQO1 (PMID 15871734)

Benzo(a)pyrene results in increased expression of mRNA:
- CYP1A3, GSTM6 (PMID 16488489)
- CYP1A (PMID 18538753)

Benzo(a)pyrene results in decreased expression of mRNA:
- HBB, HP (PMID 16488489)
- CYP1A1 (PMID 21645612)

Benzo(a)pyrene affects the expression of mRNA:
- APOC2 (PMID 16488489)

Interactions in context:
- Benzo(a)pyrene inhibits the reaction [Tetrachlorodibenzodioxin binds to AHR2A protein] (PMID 21550360)
- 5,7-dimethoxyflavone inhibits the reaction [Benzo(a)pyrene results in increased expression of CYP1A protein] (PMID 17583686)
- Benzo(a)pyrene results in increased expression of and results in increased activity of CYP1A protein (PMID 17583686, 21550360)
- corexit 9500 inhibits the reaction [Benzo(a)pyrene results in increased activity of CYP1A protein] (PMID 28802573)
- Polysorbates inhibits the reaction [Benzo(a)pyrene results in increased activity of CYP1A protein] (PMID 28802573)
- Resveratrol inhibits the reaction [Benzo(a)pyrene results in increased expression of CYP1A protein] (PMID 17583686)
- Benzo(a)pyrene inhibits the reaction [lipopolysaccharide, Escherichia coli O111 B4 results in increased expression of IL1B mRNA] (PMID 33542403)

Effects on cell and tissue processes:
- Benzo(a)pyrene inhibits the reaction [[lipopolysaccharide, Escherichia coli O111 B4 results in increased leukocyte activation] which results in increased expression of IL1B mRNA], in Head Kidney, Leukocytes (PMID 33542403)
- Benzo(a)pyrene promotes the reaction [[[lipopolysaccharide, Escherichia coli O111 B4 results in increased leukocyte activation] which results in increased reactive oxygen species metabolic process] which results in increased abundance of Reactive Oxygen Species], in Head Kidney, Leukocytes (PMID 33542403)
- Benzo(a)pyrene affects reactive oxygen species metabolic process, in Head Kidney, Leukocytes (PMID 33542403)
- [Benzo(a)pyrene affects reactive oxygen species metabolic process] which results in increased abundance of Reactive Oxygen Species, in Head Kidney, Leukocytes (PMID 33542403)
